Sodium Selenite (part 2 of 2)
Mus musculus, Comparative Toxicogenomics Database, MeSH D018038

- [ptaquiloside co-treated with Sodium Selenite] results in decreased expression of MITF mRNA (PMID 23274088)
- Sodium Selenite inhibits the reaction [Hydrogen Peroxide results in decreased expression of MMP2 mRNA] (PMID 17997286)
- [ptaquiloside co-treated with Sodium Selenite] results in decreased expression of MMP9 mRNA (PMID 23274088)
- [Sodium Selenite co-treated with Cadmium co-treated with Arsenic co-treated with Mercury co-treated with Diclofenac co-treated with flumequine] results in increased expression of MT1 mRNA (PMID 38945390)
- Sodium Selenite inhibits the reaction [Cadmium Chloride results in increased expression of MT1 mRNA] (PMID 11551972)
- Sodium Selenite inhibits the reaction [zinc chloride results in increased expression of MT1 mRNA] (PMID 11551972)
- [Sodium Selenite co-treated with Cadmium co-treated with Arsenic co-treated with Mercury co-treated with Diclofenac co-treated with flumequine] results in increased expression of MT2 mRNA (PMID 38945390)
- N-TUTCA2 gene mutant form inhibits the reaction [Sodium Selenite results in increased expression of MUC2 mRNA] (PMID 25187657)
- Sodium Selenite inhibits the reaction [Hydrogen Peroxide results in decreased expression of NES mRNA] (PMID 17997286)
- Sodium Selenite promotes the reaction [arsenic acid affects the localization of NFE2L2 protein] (PMID 19429247)
- Sodium Selenite promotes the reaction [arsenite affects the localization of NFE2L2 protein] (PMID 19429247)
- [ptaquiloside co-treated with Sodium Selenite] results in decreased expression of NGF mRNA (PMID 23274088)
- Sodium Selenite inhibits the reaction [Lipopolysaccharides results in increased expression of NOS2 protein] (PMID 18279804)
- Sodium Selenite inhibits the reaction [Poly I-C results in increased expression of NOS2 protein] (PMID 18279804)
- Sodium Selenite inhibits the reaction [Streptozocin results in increased activity of NOS2 protein] (PMID 18789669)
- Sodium Selenite inhibits the reaction [Streptozocin results in increased expression of NOS2 mRNA] (PMID 18789669)
- [ptaquiloside co-treated with Sodium Selenite] results in increased expression of NRG1 mRNA (PMID 23274088)
- [ptaquiloside co-treated with Sodium Selenite] results in decreased expression of NRP1 mRNA (PMID 23274088)
- [ptaquiloside co-treated with Sodium Selenite] results in decreased expression of NTRK2 mRNA (PMID 23274088)
- Sodium Selenite promotes the reaction [Hydrogen Peroxide results in decreased expression of NTRK2 mRNA] (PMID 17997286)
- N-TUTCA2 gene mutant form inhibits the reaction [Sodium Selenite results in decreased expression of TNF mRNA] (PMID 25187657)
- Sodium Selenite inhibits the reaction [mezerein results in increased activity of ODC1 protein] (PMID 3098411)
- Sodium Selenite inhibits the reaction [Tetradecanoylphorbol Acetate results in increased activity of ODC1 protein] (PMID 3098411)
- [ptaquiloside co-treated with Sodium Selenite] results in decreased expression of P2RX1 mRNA (PMID 23274088)
- Sodium Selenite promotes the reaction [[Streptozocin co-treated with Dietary Fats] results in increased expression of PCK1 mRNA] (PMID 26522834)
- Sodium Selenite inhibits the reaction [Hydrogen Peroxide results in decreased expression of PDGFRA mRNA] (PMID 17997286)
- Sodium Selenite inhibits the reaction [[Cadmium co-treated with Arsenic co-treated with Mercury co-treated with Diclofenac co-treated with flumequine] results in increased expression of PFKL mRNA] (PMID 38945390)
- [ptaquiloside co-treated with Sodium Selenite] results in decreased expression of PGM5 mRNA (PMID 23274088)
- Sodium Selenite promotes the reaction [[Cadmium co-treated with Arsenic co-treated with Mercury co-treated with Diclofenac co-treated with flumequine] results in decreased expression of PKLR mRNA] (PMID 38945390)
- Sodium Selenite promotes the reaction [[Streptozocin co-treated with Dietary Fats] results in decreased expression of PKLR mRNA] (PMID 26522834)
- [ptaquiloside co-treated with Sodium Selenite] results in decreased expression of PPARA mRNA (PMID 23274088)
- Sodium Selenite promotes the reaction [[Streptozocin co-treated with Dietary Fats] results in increased expression of PPARGC1A mRNA] (PMID 26522834)
- [ptaquiloside co-treated with Sodium Selenite] results in decreased expression of PROX1 mRNA (PMID 23274088)
- Sodium Selenite inhibits the reaction [Lipopolysaccharides results in increased expression of PTGS2 protein] (PMID 18279804, 18481333)
- Sodium Selenite inhibits the reaction [Matrines results in increased expression of PTGS2 mRNA] (PMID 37716422)
- Sodium Selenite inhibits the reaction [Poly I-C results in increased expression of PTGS2 protein] (PMID 18279804)
- Sodium Selenite inhibits the reaction [pyrazolanthrone promotes the reaction [Lipopolysaccharides results in increased expression of PTGS2 protein]] (PMID 18481333)
- [ptaquiloside co-treated with Sodium Selenite] results in decreased expression of RAG1 mRNA (PMID 23274088)
- Buthionine Sulfoximine promotes the reaction [Sodium Selenite results in increased expression of RELA mRNA] (PMID 18449455)
- Glutathione affects the reaction [Sodium Selenite results in increased expression of RELA mRNA] (PMID 18449455)
- Sodium Selenite results in decreased localization of and results in decreased activity of RELA protein (PMID 14737004)
- Sodium Selenite inhibits the reaction [cypermethrin results in decreased expression of RETSAT mRNA] (PMID 31659573)
- Sodium Selenite promotes the reaction [[Streptozocin co-treated with Dietary Fats] results in increased expression of SELENOP mRNA] (PMID 26522834)
- [SEPHS2 protein co-treated with Sodium Selenite] affects the abundance of 15-deoxyprostaglandin J2 (PMID 21669866)
- [ptaquiloside co-treated with Sodium Selenite] results in decreased expression of SERPING1 mRNA (PMID 23274088)
- [Sodium Selenite co-treated with Glucose] results in increased expression of SLC2A2 protein (PMID 23795780)
- [Sodium Selenite co-treated with Cadmium co-treated with Arsenic co-treated with Mercury co-treated with Diclofenac co-treated with flumequine] results in decreased expression of SLCO1A1 mRNA (PMID 38945390)
- Sodium Selenite inhibits the reaction [cypermethrin results in decreased expression of SOCS2 mRNA] (PMID 31659573)
- Sodium Selenite promotes the reaction [[Cadmium co-treated with Arsenic co-treated with Mercury co-treated with Diclofenac co-treated with flumequine] results in decreased expression of SOD1 mRNA] (PMID 38945390)
- [ptaquiloside co-treated with Sodium Selenite] results in decreased expression of SOX8 mRNA (PMID 23274088)
- [ptaquiloside co-treated with Sodium Selenite] results in decreased expression of SPON2 mRNA (PMID 23274088)
- [ptaquiloside co-treated with Sodium Selenite] results in decreased expression of SPP1 mRNA (PMID 23274088)
- Sodium Selenite inhibits the reaction [citreoviridin results in decreased expression of SQSTM1 protein] (PMID 31419397)
- [Sodium Selenite results in increased abundance of Selenium] inhibits the reaction [[Vancomycin co-treated with Neomycin co-treated with Ampicillin co-treated with Metronidazole co-treated with Amphotericin B] results in increased expression of SREBF1 mRNA] (PMID 36464106)
- Sodium Selenite inhibits the reaction [[Cadmium co-treated with Arsenic co-treated with Mercury co-treated with Diclofenac co-treated with flumequine] results in increased expression of SREBF2 mRNA] (PMID 38945390)
- Sodium Selenite inhibits the reaction [Cadmium Chloride results in decreased activity of STAR protein] (PMID 22828241)
- Sodium Selenite inhibits the reaction [cypermethrin results in decreased expression of STAT4 mRNA] (PMID 31659573)
- [ptaquiloside co-treated with Sodium Selenite] results in decreased expression of SYT1 mRNA (PMID 23274088)
- [ptaquiloside co-treated with Sodium Selenite] results in decreased expression of TFAP2E mRNA (PMID 23274088)
- [ptaquiloside co-treated with Sodium Selenite] results in increased expression of TFB1M mRNA (PMID 23274088)
- [ptaquiloside co-treated with Sodium Selenite] results in decreased expression of TNF mRNA (PMID 23274088)
- Sodium Selenite inhibits the reaction [Lipopolysaccharides results in increased expression of TNF protein] (PMID 18481333)
- Sodium Selenite inhibits the reaction [Streptozocin results in increased expression of TNF mRNA] (PMID 18789669)
- Sodium Selenite inhibits the reaction [citreoviridin results in increased secretion of TNNT2 protein] (PMID 31419397)
- Diethylhexyl Phthalate inhibits the reaction [Sodium Selenite results in decreased expression of TRP53 protein] (PMID 20659492)
- Sodium Selenite inhibits the reaction [mono-(2-ethylhexyl)phthalate results in increased expression of TRP53 protein] (PMID 20659492)
- Sodium Selenite inhibits the reaction [Hydrogen Peroxide results in decreased expression of TUBB3-PS1 mRNA] (PMID 17997286)
- Sodium Selenite promotes the reaction [arsenic acid results in increased activity of TXNRD1 protein] (PMID 19429247)
- Sodium Selenite promotes the reaction [arsenite results in increased activity of TXNRD1 protein] (PMID 19429247)
- [Sodium Selenite co-treated with Glucose] results in decreased expression of UCP2 protein (PMID 23795780)
- Sodium Selenite promotes the reaction [Hydrogen Peroxide results in increased expression of VEGFA mRNA] (PMID 17997286)
- [ptaquiloside co-treated with Sodium Selenite] results in decreased expression of WNT3 mRNA (PMID 23274088)

Effects on cell and tissue processes:
- Sodium Selenite promotes the reaction [[Streptozocin co-treated with Dietary Fats] results in decreased activation of protein kinase B activity], in Liver (PMID 26522834)
- [Sodium Selenite results in increased abundance of Selenium] inhibits the reaction [[Vancomycin co-treated with Neomycin co-treated with Ampicillin co-treated with Metronidazole co-treated with Amphotericin B] results in increased alkaline phosphatase activity], in Plasma (PMID 36464106)
- Sodium Selenite inhibits the reaction [Dexamethasone results in increased apoptotic process], in Lymphocytes, Cell Line, Tumor (PMID 17180084)
- Sodium Selenite inhibits the reaction [[[Cadmium co-treated with Arsenic co-treated with Mercury co-treated with Diclofenac co-treated with flumequine] affects bile acid metabolic process] which results in decreased abundance of Bile Acids and Salts], in Plasma (PMID 38945390)
- Sodium Selenite inhibits the reaction [[[Cadmium co-treated with Arsenic co-treated with Mercury co-treated with Diclofenac co-treated with flumequine] affects bile acid metabolic process] which results in increased abundance of Bile Acids and Salts], in Liver (PMID 38945390)
- [Sodium Selenite results in increased abundance of Selenium] inhibits the reaction [[Vancomycin co-treated with Neomycin co-treated with Ampicillin co-treated with Metronidazole co-treated with Amphotericin B] affects bile acid metabolic process], in Plasma (PMID 36464106)
- Sodium Selenite inhibits the reaction [Matrines results in decreased cellular metabolic process], in Fetus, Hepatocytes, Cell Line (PMID 37716422)
- Sodium Selenite affects the reaction [cypermethrin results in decreased cholesterol homeostasis], in Liver (PMID 31659573)
- Sodium Selenite affects the reaction [[cypermethrin results in decreased cholesterol homeostasis] which results in increased abundance of Cholesterol], in Liver (PMID 31659573)
- Sodium Selenite results in decreased cholesterol homeostasis, in Liver (PMID 31659573)
- [Sodium Selenite results in decreased cholesterol homeostasis] which results in increased abundance of Cholesterol, in Liver (PMID 31659573)
- [Sodium Selenite results in increased abundance of Selenium] inhibits the reaction [[[Vancomycin co-treated with Neomycin co-treated with Ampicillin co-treated with Metronidazole co-treated with Amphotericin B] affects cholesterol metabolic process] which results in increased abundance of Cholesterol], in Hepatocytes (PMID 36464106)
- [INS protein co-treated with TF protein co-treated with Sodium Selenite] results in increased chondrocyte differentiation, in Testis, Cell Line, Tumor (PMID 32324263)
- Sodium Selenite inhibits the reaction [Methylmercury Compounds results in decreased creatine kinase activity], in Cerebral Cortex, Mitochondria (PMID 20620206)
- Sodium Selenite results in decreased creatine kinase activity, in Cerebral Cortex, Mitochondria (PMID 20620206)
- Sodium Selenite inhibits the reaction [[[Cadmium co-treated with Arsenic co-treated with Mercury co-treated with Diclofenac co-treated with flumequine] affects creatinine metabolic process] which results in increased abundance of Creatinine], in Plasma (PMID 38945390)
- Sodium Selenite inhibits the reaction [[sodium aescinate affects creatinine metabolic process] which results in increased abundance of Creatinine], in Serum (PMID 38364601)
- Sodium Selenite inhibits the reaction [[sodium aescinate affects cysteine metabolic process] which results in decreased abundance of Cysteine], in Kidney (PMID 38364601)
- Sodium Selenite affects the reaction [Methylmercury Compounds results in decreased cytochrome-c oxidase activity], in Cerebral Cortex, Mitochondria (PMID 20620206)
- Sodium Selenite results in decreased cytochrome-c oxidase activity, in Cerebral Cortex, Mitochondria (PMID 20620206)
- Sodium Selenite inhibits the reaction [[[Cadmium co-treated with Arsenic co-treated with Mercury co-treated with Diclofenac co-treated with flumequine] affects glucose metabolic process] which results in decreased abundance of Glucose], in Plasma (PMID 38945390)
- Sodium Selenite inhibits the reaction [[Matrines affects glutathione metabolic process] which results in decreased abundance of Glutathione], in Liver (PMID 37716422)
- Sodium Selenite inhibits the reaction [[sodium aescinate affects glutathione metabolic process] which results in decreased abundance of Glutathione], in Kidney (PMID 38364601)
- Sodium Selenite promotes the reaction [[Streptozocin co-treated with Dietary Fats] results in increased glutathione metabolic process], in Liver (PMID 26522834)
- [Sodium Selenite co-treated with Cadmium co-treated with Arsenic co-treated with Mercury co-treated with Diclofenac co-treated with flumequine] results in decreased glutathione peroxidase activity, in Liver (PMID 38945390)
- Sodium Selenite results in decreased glutathione peroxidase activity, in Cerebral Cortex (PMID 20620206)
- Sodium Selenite inhibits the reaction [[[Cadmium co-treated with Arsenic co-treated with Mercury co-treated with Diclofenac co-treated with flumequine] affects glycogen metabolic process] which results in decreased abundance of Glycogen], in Liver (PMID 38945390)
- Sodium Selenite inhibits the reaction [[[Cadmium co-treated with Arsenic co-treated with Mercury co-treated with Diclofenac co-treated with flumequine] affects lactose metabolic process] which results in increased abundance of Lactose], in Plasma (PMID 38945390)
- Sodium Selenite inhibits the reaction [[Cadmium co-treated with Arsenic co-treated with Mercury co-treated with Diclofenac co-treated with flumequine] results in increased leukocyte migration involved in inflammatory response], in Liver, Capillaries (PMID 38945390)
- [Sodium Selenite co-treated with Methylmercury Compounds] results in increased lipid catabolic process, in Cerebral Cortex (PMID 20620206)
- Sodium Selenite results in increased lipid catabolic process, in Cerebral Cortex (PMID 20620206)
- Sodium Selenite affects lipid oxidation, in Liver (PMID 31659573)
- [Sodium Selenite affects lipid oxidation] which affects the abundance of Malondialdehyde, in Liver (PMID 31659573)
- Sodium Selenite affects the reaction [cypermethrin results in increased lipid oxidation], in Liver (PMID 31659573)
- Sodium Selenite affects the reaction [[cypermethrin results in increased lipid oxidation] which results in increased abundance of Malondialdehyde], in Liver (PMID 31659573)
- Sodium Selenite inhibits the reaction [[[Cadmium co-treated with Arsenic co-treated with Mercury co-treated with Diclofenac co-treated with flumequine] affects lipid oxidation] which results in decreased abundance of Malondialdehyde], in Liver (PMID 38945390)
- Sodium Selenite inhibits the reaction [Matrines results in increased lipid oxidation], in Fetus, Hepatocytes, Cell Line (PMID 37716422)
- Sodium Selenite inhibits the reaction [Matrines results in increased lipid oxidation], in Liver (PMID 37716422)
- Sodium Selenite promotes the reaction [[Streptozocin co-treated with Dietary Fats] results in increased lipid oxidation], in Liver (PMID 26522834)
- Sodium Selenite promotes the reaction [[[Streptozocin co-treated with Dietary Fats] results in increased lipid oxidation] which results in increased abundance of Malondialdehyde], in Liver (PMID 26522834)
- Sodium Selenite results in decreased NADH dehydrogenase (ubiquinone) activity, in Cerebral Cortex, Mitochondria (PMID 20620206)
- [Sodium Selenite co-treated with Cadmium co-treated with Arsenic co-treated with Mercury co-treated with Diclofenac co-treated with flumequine] affects NADP metabolic process, in Liver (PMID 38945390)
- [[Sodium Selenite co-treated with Cadmium co-treated with Arsenic co-treated with Mercury co-treated with Diclofenac co-treated with flumequine] affects NADP metabolic process] which results in increased abundance of NADP, in Liver (PMID 38945390)
- Sodium Selenite inhibits the reaction [sodium aescinate results in increased negative regulation of glutathione peroxidase activity], in Kidney (PMID 38364601)
- Sodium Selenite affects the reaction [cypermethrin results in increased negative regulation of superoxide dismutase activity], in Liver (PMID 31659573)
- Sodium Selenite results in increased negative regulation of superoxide dismutase activity, in Liver (PMID 31659573)
- Sodium Selenite inhibits the reaction [Selenium deficiency results in increased positive regulation of apoptotic process], in Spermatozoa (PMID 34970773)
- Sodium Selenite inhibits the reaction [citreoviridin results in increased positive regulation of autophagosome assembly], in Heart (PMID 31419397)
- Sodium Selenite inhibits the reaction [Selenium deficiency results in decreased positive regulation of cell population proliferation], in Spermatozoa (PMID 34970773)
- Sodium Selenite results in decreased positive regulation of cell population proliferation, in Neuroglia, Cell Line, Tumor (PMID 23859036)
- [Sodium Selenite affects the susceptibility to cypermethrin] which results in increased positive regulation of glutathione peroxidase activity, in Liver (PMID 31659573)
- Sodium Selenite results in increased positive regulation of glutathione peroxidase activity, in Liver (PMID 31659573)
- Sodium Selenite results in increased positive regulation of progesterone secretion, in Leydig Cells (PMID 37142062)
- Sodium Selenite results in increased positive regulation of testosterone secretion, in Leydig Cells (PMID 37142062)
- Sodium Selenite results in increased prostaglandin metabolic process, in Plasma (PMID 25187657)
- [Sodium Selenite results in increased prostaglandin metabolic process] which results in decreased abundance of Dinoprostone, in Plasma (PMID 25187657)
- [Sodium Selenite results in increased prostaglandin metabolic process] which results in increased abundance of 15-keto-13,14-dihydroprostaglandin A2, in Plasma (PMID 25187657)
- [Sodium Selenite results in increased prostaglandin metabolic process] which results in increased abundance of 15-keto-13,14-dihydroprostaglandin E2, in Plasma (PMID 25187657)
- Sodium Selenite promotes the reaction [[Streptozocin co-treated with Dietary Fats] results in increased protein oxidation], in Liver (PMID 26522834)
- Sodium Selenite inhibits the reaction [[Matrines affects reactive oxygen species metabolic process] which results in increased abundance of Reactive Oxygen Species], in Fetus, Hepatocytes, Cell Line, Intracellular Space (PMID 37716422)
- Sodium Selenite inhibits the reaction [Matrines affects regulation of mitochondrial membrane potential], in Fetus, Hepatocytes, Cell Line, Mitochondria (PMID 37716422)
- Sodium Selenite affects RNA methylation, in Leydig Cells (PMID 37142062)
- [Sodium Selenite affects the susceptibility to cypermethrin] which results in increased triglyceride homeostasis, in Liver (PMID 31659573)
- [[Sodium Selenite affects the susceptibility to cypermethrin] which results in increased triglyceride homeostasis] which results in decreased abundance of Triglycerides, in Liver (PMID 31659573)
- Sodium Selenite results in decreased triglyceride homeostasis, in Liver (PMID 31659573)
- [Sodium Selenite results in decreased triglyceride homeostasis] which affects the abundance of Triglycerides, in Liver (PMID 31659573)
- Sodium Selenite inhibits the reaction [[[Cadmium co-treated with Arsenic co-treated with Mercury co-treated with Diclofenac co-treated with flumequine] affects urea metabolic process] which results in increased abundance of Urea], in Plasma (PMID 38945390)
